Microbial metabolism in diverse environments (KEGG pathway; reactions matched in BKMS-react) (part 1 of 11)

- vanillyl-alcohol oxidase (EC 1.1.3.38); 5-(hydroxymethyl)furfural oxidase (EC 1.1.3.47); aryl-alcohol oxidase (EC 1.1.3.7): Vanillyl alcohol + O2 = vanillin + H2O2
   note: natural substrates
   ids: KEGG R02877; MetaCyc 1.1.3.38-RXN; SABIO-RK 2739; BRENDA BR1037
- 6-phosphogluconolactonase (EC 3.1.1.31) [Homo sapiens PGLS, H6PD; Mus musculus Pgls, H6pd; Saccharomyces cerevisiae S288C SOL3, SOL4; Escherichia coli K-12 pgl; Arabidopsis thaliana PGL1, PGL2, PGL3, PGL4, PGL5; Bacillus subtilis subsp. subtilis str. 168 pgl]: 6-phospho-D-glucono-1,5-lactone + H2O = 6-phospho-D-gluconate
   note: natural substrates
   ids: KEGG R02035; MetaCyc 6PGLUCONOLACT-RXN; SABIO-RK 109; BRENDA BR10654
- acetaldehyde dehydrogenase (acetylating) (EC 1.2.1.10) [Escherichia coli K-12 mhpF, adhE, eutE]; hexadecanal dehydrogenase (acylating) (EC 1.2.1.42); butanal dehydrogenase (EC 1.2.1.57); propanal dehydrogenase (CoA-propanoylating) (EC 1.2.1.87): butanal + CoA + NAD+ = butanoyl-CoA + NADH + H+
   note: NADP+ (ec 1.2.1.57, see R01173); natural substrates
   ids: KEGG R01172; MetaCyc BUTANAL-DEHYDROGENASE-RXN_WOP; SABIO-RK 1409; BRENDA BR1123_WOP
-  (EC 1.1.1); alcohol dehydrogenase (EC 1.1.1.1) [Homo sapiens ADH1A, ADH1B, ADH1C, ADH6, ADH7, ADH5; Mus musculus Adh1, Adh7, Adh5; Saccharomyces cerevisiae S288C ADH1, ADH2, ADH3, ADH4, ADH5, SFA1; Escherichia coli K-12 yiaY, adhE, adhP, eutG, frmA; Arabidopsis thaliana ADH1, At1g22430, At1g22440, At1g32780, At1g64710, At4g22110, At5g24760, At5g42250, ADH2]; geraniol dehydrogenase (NADP+) (EC 1.1.1.183); carbonyl reductase (NADPH) (EC 1.1.1.184) [Homo sapiens CBR1, CBR3, DHRS4; Mus musculus Cbr1, Cbr2, Cbr3, Dhrs4]; prostaglandin-F synthase (EC 1.1.1.188) [Homo sapiens AKR1C3]; indole-3-acetaldehyde reductase (NADPH) (EC 1.1.1.191); cinnamyl-alcohol dehydrogenase (EC 1.1.1.195) [Arabidopsis thaliana CAD1, CAD2, CAD3, CAD4, CAD5, CAD6, CAD7, CAD8, CAD9]; alcohol dehydrogenase (NADP+) (EC 1.1.1.2) [Homo sapiens AKR1A1, AKR7A3; Mus musculus Akr1a1; Saccharomyces cerevisiae S288C ADH6, ADH7, YPR1; Escherichia coli K-12 ahr, dkgA, dkgB, gpr, yahK, yeaE, yqhD]; aldose reductase (EC 1.1.1.21) [Homo sapiens AKR1B1; Mus musculus Akr1b7, Akr1b8, Akr1b1; Saccharomyces cerevisiae S288C GRE3]; dihydroflavonol 4-reductase (EC 1.1.1.219) [Arabidopsis thaliana DFRA]; 3-methylbutanal reductase (EC 1.1.1.265) [Saccharomyces cerevisiae S288C GRE2]; alcohol dehydrogenase [NAD(P)+] (EC 1.1.1.71) [Homo sapiens CBR1; Mus musculus Cbr1]; glycerol dehydrogenase (NADP+) (EC 1.1.1.72); aryl-alcohol dehydrogenase (NADP+) (EC 1.1.1.91): butanal + NADPH + H+ = butanol + NADP+
   note: NADH (see R03544); natural substrates
   ids: KEGG R03545; MetaCyc ENZRXN-201-RXN; SABIO-RK 3329; BRENDA BS165070,BS439276_WOP
-  (EC 1.1.1); alcohol dehydrogenase (EC 1.1.1.1) [Homo sapiens ADH1A, ADH1B, ADH1C, ADH6, ADH7, ADH5; Mus musculus Adh1, Adh7, Adh5; Saccharomyces cerevisiae S288C ADH1, ADH2, ADH3, ADH4, ADH5, SFA1; Escherichia coli K-12 yiaY, adhE, adhP, eutG, frmA; Arabidopsis thaliana ADH1, At1g22430, At1g22440, At1g32780, At1g64710, At4g22110, At5g24760, At5g42250, ADH2]; L-threonine 3-dehydrogenase (EC 1.1.1.103) [Mus musculus Tdh; Escherichia coli K-12 yiaY, tdh; Bacillus subtilis subsp. subtilis str. 168 tdh]; all-trans-retinol dehydrogenase (NAD+) (EC 1.1.1.105) [Homo sapiens ADH1B, ADH4, ADH7, HSD17B13, DHRS9, DHRS7C, HSD17B6, RDH16, SDR16C5; Mus musculus Adh4, Adh7, Hsd17b13, Dhrs9, Dhrs7c, Hsd17b6, Rdh16, Rdh7, Sdr16c5]; long-chain-alcohol dehydrogenase (EC 1.1.1.192); alcohol dehydrogenase (NADP+) (EC 1.1.1.2) [Homo sapiens AKR1A1, AKR7A3; Mus musculus Akr1a1; Saccharomyces cerevisiae S288C ADH6, ADH7, YPR1; Escherichia coli K-12 ahr, dkgA, dkgB, gpr, yahK, yeaE, yqhD]; 1,3-propanediol dehydrogenase (EC 1.1.1.202); aldose reductase (EC 1.1.1.21) [Homo sapiens AKR1B1; Mus musculus Akr1b7, Akr1b8, Akr1b1; Saccharomyces cerevisiae S288C GRE3]; methanol dehydrogenase (EC 1.1.1.244); cyclohexanol dehydrogenase (EC 1.1.1.245); 3-methylbutanal reductase (EC 1.1.1.265) [Saccharomyces cerevisiae S288C GRE2]; S-(hydroxymethyl)mycothiol dehydrogenase (EC 1.1.1.306); glycerol dehydrogenase (EC 1.1.1.6) [Escherichia coli K-12 gldA]; alcohol dehydrogenase [NAD(P)+] (EC 1.1.1.71) [Homo sapiens CBR1; Mus musculus Cbr1]; octanol dehydrogenase (EC 1.1.1.73); (S,S)-butanediol dehydrogenase (EC 1.1.1.76); (R)-specific secondary alcohol dehydrogenase (NADH) (EC 1.1.1.B4): butanal + NADH + H+ = butanol + NAD+
   note: NADPH (see R03545); natural substrates
   ids: KEGG R03544; MetaCyc RXN-161; SABIO-RK 3328; BRENDA BS165070_WOP
- 3-oxoadipate enol-lactonase (EC 3.1.1.24): 3-oxoadipate enol-lactone + H2O = 3-oxoadipate
   note: natural substrates
   ids: KEGG R02991; MetaCyc 3-OXOADIPATE-ENOL-LACTONASE-RXN; BRENDA BR11711
- carboxymethylenebutenolidase (EC 3.1.1.45) [Saccharomyces cerevisiae S288C YDL086W; Escherichia coli K-12 ysgA]: 4-carboxymethylenebut-2-en-4-olide + H2O = 4-oxohex-2-enedioate
   note: natural substrates
   ids: KEGG R03893,R06838; MetaCyc CARBOXYMETHYLENEBUTENOLIDASE-RXN,RXN-9868; BRENDA BR11718,BS364273
- spleen exonuclease (EC 3.1.16.1) [Homo sapiens PLD3, PLD4; Mus musculus Pld3, Pld4]; deoxyribonuclease II (EC 3.1.22.1) [Homo sapiens DNASE2, DNASE2B; Mus musculus Dnase2, Dnase2b]; alkaline phosphatase (EC 3.1.3.1) [Homo sapiens ALPP, ALPI, ALPG, ALPL; Mus musculus Iap, Alpg, Alpl; Saccharomyces cerevisiae S288C PHO8; Escherichia coli K-12 phoA; Bacillus subtilis subsp. subtilis str. 168 phoB, phoA, phoD]; glucose-1-phosphatase (EC 3.1.3.10) [Escherichia coli K-12 agp, yihX]; protein-serine/threonine phosphatase (EC 3.1.3.16) [Homo sapiens CDC14A, CDC14B, CDC14C, CDKN3, CTDNEP1, CPPED1, CTDP1, CTDSP1, CTDSP2, CTDSPL, CTDSPL2, DUSP13A; Mus musculus Cdc14a, Cdc14b, Cdkn3, Ctdnep1, Cpped1, Ctdp1, Ctdsp1, Ctdsp2, Ctdspl, Ctdspl2, Dusp13a, Dusp13b; Saccharomyces cerevisiae S288C FCP1, NEM1, PTC6, SIT4, GLC7, PPH21, PPH22, PPG1, CNA1, CMP2, PTC1, PTC2; Escherichia coli K-12 pphA, pphB, pphC; Arabidopsis thaliana AHK4, BSL1, BSL2, BSL3, BSU1, CPL1, CPL2, CPL3, CPL4, CPL5, PHS1, DSPTP1B; Bacillus subtilis subsp. subtilis str. 168 prpC, spoIIE]; phosphoglycolate phosphatase (EC 3.1.3.18) [Homo sapiens PGP; Mus musculus Pgp; Saccharomyces cerevisiae S288C PHO13; Escherichia coli K-12 gph; Arabidopsis thaliana PGLP1A, PGLP1B, PGLP2]; acid phosphatase (EC 3.1.3.2) [Homo sapiens ACP7, ACP5, ACP1, ACP2, ACP3; Mus musculus Acp7, Acp5, Acp1, Acp2, Acp3; Saccharomyces cerevisiae S288C PHO3, PHO5, PHO11, PHO12, DIA3, LTP1; Escherichia coli K-12 aphA; Arabidopsis thaliana PAP10, PAP11, PAP12, PAP13, PAP15, PAP17, PAP18, PAP19, PAP20, PAP21, PAP22, PAP23]; sugar-phosphatase (EC 3.1.3.23) [Escherichia coli K-12 hxpA, hxpB, ybiV, yidA, yigL; Bacillus subtilis subsp. subtilis str. 168 araL]; sucrose-phosphate phosphatase (EC 3.1.3.24) [Arabidopsis thaliana SPP1, SPP2, SPP3A, SPP3B]; inositol-phosphate phosphatase (EC 3.1.3.25) [Homo sapiens IMPA1, IMPA2; Mus musculus Impa1, Impa2; Saccharomyces cerevisiae S288C INM1, INM2; Escherichia coli K-12 suhB; Arabidopsis thaliana HISN7, IMPL1, VTC4; Bacillus subtilis subsp. subtilis str. 168 suhB]; 4-phytase (EC 3.1.3.26); N-acylneuraminate-9-phosphatase (EC 3.1.3.29) [Homo sapiens NANP; Mus musculus Nanp]; phosphoserine phosphatase (EC 3.1.3.3) [Homo sapiens PSPH; Mus musculus Psph; Saccharomyces cerevisiae S288C SER2; Escherichia coli K-12 serB; Arabidopsis thaliana IPSP, PSP; Bacillus subtilis subsp. subtilis str. 168 araL, serB, rsbP, rsbU, rsbX]; nucleotidase (EC 3.1.3.31); polynucleotide 3'-phosphatase (EC 3.1.3.32) [Homo sapiens PNKP; Mus musculus Pnkp; Saccharomyces cerevisiae S288C TPP1; Arabidopsis thaliana ZDP]; phosphoinositide 5-phosphatase (EC 3.1.3.36) [Homo sapiens FIG4, INPP5B, INPP5E, INPP5K, OCRL, INPP5J, INPP5D, SYNJ1, SYNJ2; Mus musculus Fig4, Inpp5b, Inpp5e, Inpp5k, Ocrl, Inpp5j, Ptprq, Inpp5d, Synj1, Synj2; Saccharomyces cerevisiae S288C INP51, INP52, INP53, INP54; Arabidopsis thaliana IP5P3, IP5P6, IP5P7, IP5P9, IP5P11, IP5P14, IP5P15]; 3-phosphoglycerate phosphatase (EC 3.1.3.38); streptomycin-6-phosphatase (EC 3.1.3.39); phosphatidate phosphatase (EC 3.1.3.4) [Homo sapiens LPIN1, LPIN2, LPIN3, PLPP1, PLPP2, PLPP3, PLPP4, PLPP5; Mus musculus Lpin1, Lpin2, Lpin3, Plpp1, Plpp2, Plpp3, Plpp4, Plpp5; Saccharomyces cerevisiae S288C APP1, DPP1, LPP1, PAH1; Escherichia coli K-12 pgpB; Arabidopsis thaliana PAH1, PAH2]; 4-nitrophenylphosphatase (EC 3.1.3.41); [pyruvate dehydrogenase (acetyl-transferring)]-phosphatase (EC 3.1.3.43) [Homo sapiens PDP1, PDP2; Mus musculus Pdp1, Pdp2; Saccharomyces cerevisiae S288C PTC5, PTC6]; [acetyl-CoA carboxylase]-phosphatase (EC 3.1.3.44); protein-tyrosine-phosphatase (EC 3.1.3.48) [Homo sapiens CDC14A, CDC14B, CDC14C, CDKN3, DUSP13A, DUSP13B, DUSP10, DUSP12, DUSP14, DUSP15, DUSP16, DUSP18; Mus musculus Cdc14a, Cdc14b, Cdkn3, Dusp13a, Dusp13b, Dusp10, Dusp12, Dusp14, Dusp15, Dusp18, Dusp19, Dusp1; Saccharomyces cerevisiae S288C CDC14, YER134C, MIH1, MSG5, OCA1, OCA6, LTP1, PPS1, PTP1, PTP2, PTP3, YVH1; Escherichia coli K-12 etp, wzb; Arabidopsis thaliana CDC25, PHS1, DSPTP1B, DSPTP1, EYA, IBR5, MKP1, PTEN1, PTEN2A, PTEN2B, PTP1, RLPH2; Bacillus subtilis subsp. subtilis str. 168 yfkJ, ywqE]; 5'-nucleotidase (EC 3.1.3.5) [Homo sapiens NT5C1A, NT5C1B, NT5C3A, NT5C3B, NT5C2, NT5E, ACP3; Mus musculus Nt5c1a, Nt5c1b, Nt5c3a, Nt5c3b, Nt5c2, Nt5e, Acp3; Saccharomyces cerevisiae S288C SMN1; Escherichia coli K-12 nagD, surE, ushA, yjjG, yrfG; Bacillus subtilis subsp. subtilis str. 168 yfkN, suhB, yutF]; dolichyl-phosphatase (EC 3.1.3.51); sugar-terminal-phosphatase (EC 3.1.3.58); 3'-nucleotidase (EC 3.1.3.6) [Escherichia coli K-12 cpdB, surE; Bacillus subtilis subsp. subtilis str. 168 yfkN]; 3'(2'),5'-bisphosphate nucleotidase (EC 3.1.3.7) [Homo sapiens BPNT1, BPNT2; Mus musculus Bpnt1, Bpnt2; Saccharomyces cerevisiae S288C MET22; Escherichia coli K-12 cysQ; Arabidopsis thaliana SAL1, SAL2, SAL3, SAL4, AHL, At4g05090; Bacillus subtilis subsp. subtilis str. 168 nrnA]; 5-phytase (EC 3.1.3.72); adenosylcobalamin/alpha-ribazole phosphatase (EC 3.1.3.73) [Escherichia coli K-12 cobC]; pyridoxal phosphatase (EC 3.1.3.74) [Homo sapiens PHOSPHO2, PDXP; Mus musculus Phospho2, Pdxp; Escherichia coli K-12 ybhA, yigL]; phosphoethanolamine/phosphocholine phosphatase (EC 3.1.3.75) [Homo sapiens PHOSPHO1, ALPL; Mus musculus Phospho1, Alpl]; lipid-phosphate phosphatase (EC 3.1.3.76) [Homo sapiens EPHX2; Mus musculus Ephx2]; 3-phytase (EC 3.1.3.8) [Bacillus subtilis subsp. subtilis str. 168 phy]; glucose-6-phosphatase (EC 3.1.3.9) [Homo sapiens G6PC1, G6PC2, G6PC3; Mus musculus G6pc1, G6pc2, G6pc3]; 2',3'-cyclic-nucleotide 2'-phosphodiesterase (EC 3.1.4.16) [Escherichia coli K-12 cpdB; Bacillus subtilis subsp. subtilis str. 168 yfkN, ymdB]; glycerophosphocholine phosphodiesterase (EC 3.1.4.2) [Homo sapiens GDPD5, GPCPD1; Mus musculus Gdpd5, Gpcpd1; Saccharomyces cerevisiae S288C GDE1]; 2',3'-cyclic-nucleotide 3'-phosphodiesterase (EC 3.1.4.37) [Homo sapiens CNP; Mus musculus Cnp; Saccharomyces cerevisiae S288C CPD1; Arabidopsis thaliana At4g18930]; phospholipase D (EC 3.1.4.4) [Homo sapiens ENPP2, PLD1, PLD2; Mus musculus Enpp2, Pld1, Pld2; Saccharomyces cerevisiae S288C SPO14; Arabidopsis thaliana PLDALPHA1, PLDALPHA2, PLDALPHA3, PLDALPHA4, PLDBETA1, PLDBETA2, PLDDELTA, PLDGAMMA1, PLDGAMMA2, PLDGAMMA3, PLDZETA1, PLPZETA2]; glycerophosphodiester phosphodiesterase (EC 3.1.4.46) [Escherichia coli K-12 glpQ, ugpQ; Arabidopsis thaliana GDPD1, GDPD2, GDPD3, GDPD4, GDPD5, GDPD6, GDPDL1, GDPDL3, GDPDL4, GDPDL5, GDPDL6, GDPDL7; Bacillus subtilis subsp. subtilis str. 168 glpQ, yhdW]; farnesyl diphosphatase (EC 3.1.7.6) [Saccharomyces cerevisiae S288C PHO8; Bacillus subtilis subsp. subtilis str. 168 yisP]; phosphonoacetaldehyde hydrolase (EC 3.11.1.1); exopolyphosphatase (EC 3.6.1.11) [Saccharomyces cerevisiae S288C PPN1, PPX1; Escherichia coli K-12 ppx, surE]; apyrase (EC 3.6.1.5) [Homo sapiens ENTPD1, ENTPD2, ENTPD3, ENTPD8; Mus musculus Entpd1, Entpd2, Entpd3, Entpd8; Saccharomyces cerevisiae S288C YND1; Arabidopsis thaliana APY1, APY2, APY3, APY4, APY5, APY6, APY7]; acylphosphatase (EC 3.6.1.7) [Homo sapiens ACYP1, ACYP2; Mus musculus Acyp1, Acyp2; Escherichia coli K-12 yccX; Bacillus subtilis subsp. subtilis str. 168 acyP]; nucleotide diphosphatase (EC 3.6.1.9) [Homo sapiens ASMTL, ENPP1, ENPP3, NUDT15; Mus musculus Enpp1, Enpp3, Nudt15; Saccharomyces cerevisiae S288C NPP1, NPP2, YOR111W; Escherichia coli K-12 yhdE, nudI; Bacillus subtilis subsp. subtilis str. 168 maf]; phosphoamidase (EC 3.9.1.1) [Homo sapiens ALPL; Mus musculus Alpl]; phosphohistidine phosphatase (EC 3.9.1.3) [Homo sapiens PHPT1; Mus musculus Phpt1]; beta-Phosphoglucomutase (EC 5.4.2.6) [Escherichia coli K-12 ycjU; Bacillus subtilis subsp. subtilis str. 168 yvdM]; Na+/K+-exchanging ATPase (EC 7.2.2.13) [Homo sapiens ATP12A, ATP1A1, ATP1A2, ATP1A3, ATP1A4; Mus musculus Atp12a, Atp1a1, Atp1a2, Atp1a3, Atp1a4]; P-type phospholipid transporter (EC 7.6.2.1) [Homo sapiens ABCA1, ABCA3, ABCA4, ABCA7, ABCA12, ATP10A, ATP10B, ATP10D, ATP11A, ATP11B, ATP11C, ATP8A1; Mus musculus Abca1, Abca3, Abca4, Abca12, Atp10a, Atp10b, Atp10d, Atp11a, Atp11b, Atp11c, Atp8a1, Atp8a2; Saccharomyces cerevisiae S288C DRS2, DNF2, DNF1, NEO1, DNF3; Arabidopsis thaliana ALA10, ALA11, ALA12, ALA1, ALA2, ALA3, ALA4, ALA5, ALA6, ALA7, ALA8, ALA9]: 4-nitrophenyl phosphate + H2O = 4-nitrophenol + phosphate
   note: natural substrates
   ids: KEGG R03024; MetaCyc 4-NITROPHENYLPHOSPHATASE-RXN; SABIO-RK 2874; BRENDA BR11742
- (3S,4R)-3,4-dihydroxycyclohexa-1,5-diene-1,4-dicarboxylate dehydrogenase (EC 1.3.1.53): (3S,4R)-3,4-dihydroxycyclohexa-1,5-diene-1,4-dicarboxylate + NAD+ = 3,4-dihydroxybenzoate + CO2 + NADH + H+
   note: natural substrates
   ids: KEGG R01633; MetaCyc 1.3.1.53-RXN; BRENDA BR1201
- methylenetetrahydromethanopterin dehydrogenase (EC 1.5.98.1): 5,10-methylenetetrahydromethanopterin + oxidized coenzyme F420 + H+ = 5,10-methenyltetrahydromethanopterin + reduced coenzyme F420
   note: natural substrates, generic, protein
   ids: KEGG R04456; MetaCyc 1.5.99.9-RXN; BRENDA BR1328
- 5,10-methylenetetrahydromethanopterin reductase (EC 1.5.98.2): 5-methyltetrahydromethanopterin + oxidized coenzyme F420 = 5,10-methylenetetrahydromethanopterin + reduced coenzyme F420
   note: natural substrates
   ids: KEGG R04464; MetaCyc METHELENE-THMPT-OXI-RXN; SABIO-RK 4147; BRENDA BR29453
- coenzyme F420 hydrogenase (EC 1.12.98.1): H2 + oxidized coenzyme F420 = reduced coenzyme F420
   note: natural substrates, generic, protein
   ids: KEGG R03025; MetaCyc COENZYME-F420-HYDROGENASE-RXN; BRENDA BR37035
- NADPH dehydrogenase (quinone) (EC 1.6.5.10) [Homo sapiens CBR3, CBR4; Mus musculus Cbr3, Cbr4; Escherichia coli K-12 mdaB, nfsA]; NAD(P)H dehydrogenase (quinone) (EC 1.6.5.2) [Homo sapiens NQO1; Mus musculus Nqo1; Escherichia coli K-12 chrR, kefF, kefG, nfsB, wrbA, qorB; Arabidopsis thaliana FQR1, At4g27270, At4g36750, At5g58800, NQR]; NADPH:quinone reductase (EC 1.6.5.5) [Homo sapiens TP53I3, CRYZ, VAT1L, VAT1; Mus musculus Cryz, Vat1l, Vat1; Saccharomyces cerevisiae S288C ZTA1; Escherichia coli K-12 qorA]; p-benzoquinone reductase (NADPH) (EC 1.6.5.6); azobenzene reductase (EC 1.7.1.6); thioredoxin-disulfide reductase (EC 1.8.1.9) [Homo sapiens SELENOT, TXNRD1, TXNRD2, TXNRD3; Mus musculus Selenot, Txnrd1, Txnrd2, Txnrd3; Saccharomyces cerevisiae S288C TRR1, TRR2; Escherichia coli K-12 trxB; Arabidopsis thaliana NTR1, NTR2, NTRC; Bacillus subtilis subsp. subtilis str. 168 trxB]; nicotine blue oxidoreductase (EC 1.1.1.328); 3alpha-hydroxysteroid 3-dehydrogenase (Si-specific) (EC 1.1.1.50): NADPH + H+ + 2 quinone = NADP+ + 2 semiquinone
   note: natural substrates
   ids: KEGG R02364,R05244,R07359; MetaCyc 1.6.5.6-RXN,QOR-RXN,RXN0-7385,RXN0-7386; SABIO-RK 4853; BRENDA BR1346,BR36985
- pyruvate carboxylase (EC 6.4.1.1) [Homo sapiens PC; Mus musculus Pc; Saccharomyces cerevisiae S288C PYC1, PYC2; Bacillus subtilis subsp. subtilis str. 168 pyc]: ATP + pyruvate + HCO3- + H+ = ADP + phosphate + oxaloacetate
   note: intermediate (carboxybiotin-[enzyme]); natural substrates
   ids: KEGG R00344; MetaCyc PYRUVATE-CARBOXYLASE-RXN; SABIO-RK 105; BRENDA BR153
- acetyl-CoA carboxylase (EC 6.4.1.2) [Homo sapiens ACACA, ACACB; Mus musculus Acaca, Acacb; Saccharomyces cerevisiae S288C ACC1, HFA1; Arabidopsis thaliana ACC1, ACC2]; propionyl-CoA carboxylase (EC 6.4.1.3) [Homo sapiens PCCA, PCCB; Mus musculus Pcca, Pccb; Bacillus subtilis subsp. subtilis str. 168 yqjD]: ATP + propanoyl-CoA + HCO3- + H+ = ADP + phosphate + (S)-methylmalonyl-CoA
   note: possibly two-step reaction (similar to R00742 or R04385+R04386); natural substrates
   ids: KEGG R01859; MetaCyc PROPIONYL-COA-CARBOXY-RXN; SABIO-RK 1929; BRENDA BR155
- acetophenone carboxylase (EC 6.4.1.8): 2 ATP + acetophenone + HCO3- + H2O + H+ = 2 ADP + 2 phosphate + 3-oxo-3-phenylpropanoate
   note: natural substrates
   ids: KEGG R05453; MetaCyc RXN-1303; BRENDA BR49511
- inorganic diphosphatase (EC 3.6.1.1) [Homo sapiens PPA2, PPA1, LHPP; Mus musculus Ppa2, Ppa1, Lhpp; Saccharomyces cerevisiae S288C PPA2, IPP1; Escherichia coli K-12 ppa; Arabidopsis thaliana PPA1, PPA2, PPA3, PPA4, PPA5, PPA6, PS2, At1g17710, TTM1, TTM2; Bacillus subtilis subsp. subtilis str. 168 ppaC, ppaX];  (EC 3.1.3); alkaline phosphatase (EC 3.1.3.1) [Homo sapiens ALPP, ALPI, ALPG, ALPL; Mus musculus Iap, Alpg, Alpl; Saccharomyces cerevisiae S288C PHO8; Escherichia coli K-12 phoA; Bacillus subtilis subsp. subtilis str. 168 phoB, phoA, phoD]; glucose-1-phosphatase (EC 3.1.3.10) [Escherichia coli K-12 agp, yihX]; fructose-bisphosphatase (EC 3.1.3.11) [Homo sapiens FBP1, FBP2; Mus musculus Fbp1, Fbp2; Saccharomyces cerevisiae S288C FBP1; Escherichia coli K-12 fbp, yggF, glpX; Arabidopsis thaliana CFBP1, CYFBP; Bacillus subtilis subsp. subtilis str. 168 fbp, glpX]; acid phosphatase (EC 3.1.3.2) [Homo sapiens ACP7, ACP5, ACP1, ACP2, ACP3; Mus musculus Acp7, Acp5, Acp1, Acp2, Acp3; Saccharomyces cerevisiae S288C PHO3, PHO5, PHO11, PHO12, DIA3, LTP1; Escherichia coli K-12 aphA; Arabidopsis thaliana PAP10, PAP11, PAP12, PAP13, PAP15, PAP17, PAP18, PAP19, PAP20, PAP21, PAP22, PAP23]; sugar-phosphatase (EC 3.1.3.23) [Escherichia coli K-12 hxpA, hxpB, ybiV, yidA, yigL; Bacillus subtilis subsp. subtilis str. 168 araL]; inositol-phosphate phosphatase (EC 3.1.3.25) [Homo sapiens IMPA1, IMPA2; Mus musculus Impa1, Impa2; Saccharomyces cerevisiae S288C INM1, INM2; Escherichia coli K-12 suhB; Arabidopsis thaliana HISN7, IMPL1, VTC4; Bacillus subtilis subsp. subtilis str. 168 suhB]; 4-phytase (EC 3.1.3.26); N-acylneuraminate-9-phosphatase (EC 3.1.3.29) [Homo sapiens NANP; Mus musculus Nanp]; sedoheptulose-bisphosphatase (EC 3.1.3.37) [Saccharomyces cerevisiae S288C SHB17; Arabidopsis thaliana At3g55800]; sugar-terminal-phosphatase (EC 3.1.3.58); 3-phytase (EC 3.1.3.8) [Bacillus subtilis subsp. subtilis str. 168 phy]; L-galactose 1-phosphate phosphatase (EC 3.1.3.93) [Arabidopsis thaliana HISN7, VTC4]; sucrose phosphorylase (EC 2.4.1.7): alpha-D-glucose 1-phosphate + H2O = D-glucose + phosphate
   note: natural substrates
   ids: KEGG R00304,R00947; MetaCyc GLUCOSE-1-PHOSPHAT-RXN,RXN-17330; SABIO-RK 797,9953; BRENDA BR15935,BS141182,BS391234
- phosphoglucosamine mutase (EC 5.4.2.10) [Escherichia coli K-12 glmM; Bacillus subtilis subsp. subtilis str. 168 glmM]; phosphoglucomutase (alpha-D-glucose-1,6-bisphosphate-dependent) (EC 5.4.2.2) [Homo sapiens PGM1, PGM2; Mus musculus Pgm1, Pgm2; Saccharomyces cerevisiae S288C PGM1, PGM2; Escherichia coli K-12 pgm; Arabidopsis thaliana At1g23190, At1g70730, PGMP; Bacillus subtilis subsp. subtilis str. 168 pgcA]; phosphoacetylglucosamine mutase (EC 5.4.2.3) [Homo sapiens PGM3; Mus musculus Pgm3; Saccharomyces cerevisiae S288C PCM1; Arabidopsis thaliana DRT101]; phosphoglucomutase (glucose-cofactor) (EC 5.4.2.5); beta-Phosphoglucomutase (EC 5.4.2.6) [Escherichia coli K-12 ycjU; Bacillus subtilis subsp. subtilis str. 168 yvdM]; phosphomannomutase (EC 5.4.2.8) [Homo sapiens PMM1, PMM2; Mus musculus Pmm1, Pmm2; Saccharomyces cerevisiae S288C SEC53; Escherichia coli K-12 manB; Arabidopsis thaliana PMM]: alpha-D-glucose 1-phosphate = alpha-D-glucose 6-phosphate
   note: natural substrates
   ids: KEGG R00959; SABIO-RK 11,9261; BRENDA BS1161
- fructose-bisphosphatase (EC 3.1.3.11) [Homo sapiens FBP1, FBP2; Mus musculus Fbp1, Fbp2; Saccharomyces cerevisiae S288C FBP1; Escherichia coli K-12 fbp, yggF, glpX; Arabidopsis thaliana CFBP1, CYFBP; Bacillus subtilis subsp. subtilis str. 168 fbp, glpX]; sedoheptulose-bisphosphatase (EC 3.1.3.37) [Saccharomyces cerevisiae S288C SHB17; Arabidopsis thaliana At3g55800]: sedoheptulose 1,7-bisphosphate + H2O = sedoheptulose 7-phosphate + phosphate
   note: natural substrates
   ids: KEGG R01845; MetaCyc SEDOHEPTULOSE-BISPHOSPHATASE-RXN; SABIO-RK 1923; BRENDA BR15940
- fructose-bisphosphate aldolase (EC 4.1.2.13) [Homo sapiens ALDOA, ALDOB, ALDOC; Mus musculus Aldoa, Aldob, Aldoc; Saccharomyces cerevisiae S288C FBA1; Escherichia coli K-12 fbaB, fbaA; Arabidopsis thaliana FBA4, FBA5, FBA6, FBA7, FBA8, FBA1, FBA2, FBA3; Bacillus subtilis subsp. subtilis str. 168 fbaA]: sedoheptulose 1,7-bisphosphate = glycerone phosphate + D-erythrose 4-phosphate
   note: This is an alternative substrate reaction of E.C. 4.1.2.13.; natural substrates
   ids: KEGG R01829; MetaCyc SEDOBISALDOL-RXN; SABIO-RK 45; BRENDA BS1655
- maltose epimerase (EC 5.1.3.21); Aldose 1-epimerase (EC 5.1.3.3) [Homo sapiens GALM; Mus musculus Galm; Saccharomyces cerevisiae S288C GAL10; Escherichia coli K-12 galM; Bacillus subtilis subsp. subtilis str. 168 galM]; no enzyme assigned: alpha-D-glucose = beta-D-glucose
   note: natural substrates
   ids: KEGG R01602; MetaCyc ALDOSE-1-EPIMERASE-RXN,RXN-14352,RXN0-7077,TRANS-RXN0-574,TRANS-RXN66-1155; SABIO-RK 1750; BRENDA BR197
- glucokinase (EC 2.7.1.2) [Saccharomyces cerevisiae S288C EMI2, GLK1; Escherichia coli K-12 glk; Bacillus subtilis subsp. subtilis str. 168 glcK]; hexokinase (EC 2.7.1.1) [Homo sapiens HKDC1, HK1, HK2, HK3, GCK; Mus musculus Hkdc1, Hk1, Hk2, Hk3, Gck; Saccharomyces cerevisiae S288C HXK1, HXK2; Arabidopsis thaliana HXK1, HXK2, HXK3, At3g20040, At1g47840, At4g37840]: ATP + alpha-D-Glucose <=> ADP + alpha-D-Glucose 6-phosphate
   note: natural substrates
   ids: KEGG R01786; SABIO-RK 10
- polyphosphate-glucose phosphotransferase (EC 2.7.1.63): Polyphosphate + alpha-D-Glucose <=> Polyphosphate + alpha-D-Glucose 6-phosphate
   note: natural substrates
   ids: KEGG R02189
- ADP-specific glucose/glucosamine kinase (EC 2.7.1.147) [Homo sapiens ADPGK; Mus musculus Adpgk]: alpha-D-Glucose + ADP <=> alpha-D-Glucose 6-phosphate + AMP
   note: natural substrates
   ids: KEGG R09085
- L-ribulose-5-phosphate 4-epimerase (EC 5.1.3.4) [Escherichia coli K-12 araD, sgbE, ulaF; Bacillus subtilis subsp. subtilis str. 168 araD]: L-Ribulose 5-phosphate = D-xylulose 5-phosphate
   note: natural substrates
   ids: KEGG R05850; MetaCyc RIBULPEPIM-RXN; SABIO-RK 67; BRENDA BR198
- L-ribulose-5-phosphate 3-epimerase (EC 5.1.3.22) [Escherichia coli K-12 sgbU, ulaE]: L-ribulose 5-phosphate = L-xylulose 5-phosphate
   note: natural substrates
   ids: KEGG R03244; MetaCyc LXULRU5P-RXN; BRENDA BR48549
- muconolactone DELTA-isomerase (EC 5.3.3.4): (+)-muconolactone = (4,5-dihydro-5-oxofuran-2-yl)-acetate
   note: natural substrates
   ids: KEGG R06990; MetaCyc MUCONOLACTONE-DELTA-ISOMERASE-RXN; BRENDA BR2
- Muconate cycloisomerase (EC 5.5.1.1): (+)-muconolactone = cis,cis-muconate
   note: natural substrates
   ids: KEGG R06989; MetaCyc MUCONATE-CYCLOISOMERASE-RXN; BRENDA BR257
- methylmalonyl-CoA epimerase (EC 5.1.99.1) [Homo sapiens MCEE; Mus musculus Mcee]: (R)-methylmalonyl-CoA = (S)-methylmalonyl-CoA
   note: natural substrates
   ids: KEGG R02765; MetaCyc METHYLMALONYL-COA-EPIM-RXN; SABIO-RK 2642; BRENDA BR204,BS970
- methylmalonyl-CoA mutase (EC 5.4.99.2) [Homo sapiens MMUT; Mus musculus Mmut; Escherichia coli K-12 scpA]; ethylmalonyl-CoA mutase (EC 5.4.99.63); 2-hydroxyisobutanoyl-CoA mutase (EC 5.4.99.64): (R)-methylmalonyl-CoA = succinyl-CoA
   note: natural substrates
   ids: KEGG R00833; MetaCyc METHYLMALONYL-COA-MUT-RXN; SABIO-RK 10453,1174; BRENDA BR249,BS380077,BS390473
- allantoin racemase (EC 5.1.99.3): (S)(+)-Allantoin = (R)(-)-allantoin
   note: natural substrates
   ids: KEGG R03925; MetaCyc ALLANTOIN-RACEMASE-RXN; BRENDA BR206
- 2-Chloro-4-carboxymethylenebut-2-en-1,4-olide isomerase (EC 5.2.1.10): cis-2-Chloro-4-carboxymethylenebut-2-en-1,4-olide = trans-2-chloro-4-carboxymethylenebut-2-en-1,4-olide
   note: natural substrates
   ids: KEGG R04576; MetaCyc 5.2.1.10-RXN; BRENDA BR209
- carboxymethylenebutenolidase (EC 3.1.1.45) [Saccharomyces cerevisiae S288C YDL086W; Escherichia coli K-12 ysgA]: cis-2-Chloro-4-carboxymethylenebut-2-en-1,4-olide + H2O <=> 2-Chloromaleylacetate
   note: natural substrates
   ids: KEGG R05511; MetaCyc DIENELACHYDRO-RXN,RXN-9857
- maleylacetoacetate isomerase (EC 5.2.1.2) [Homo sapiens GSTZ1; Mus musculus Gstz1]; maleylpyruvate isomerase (EC 5.2.1.4): 3-Maleylpyruvate = 3-fumarylpyruvate
   note: natural substrates
   ids: KEGG R03868; MetaCyc MALEYLPYRUVATE-ISOMERASE-RXN; BRENDA BR213
- 4-(hydroxymethyl)benzenesulfonate dehydrogenase (EC 1.1.1.257): 4-(hydroxymethyl)benzenesulfonate + NAD+ = 4-formylbenzenesulfonate + NADH + H+
   note: natural substrates
   ids: KEGG R05271; MetaCyc SOLDEHYD-RXN; BRENDA BR22609
- cyclamate sulfohydrolase (EC 3.10.1.2): cyclohexylsulfamate + H2O = cyclohexylamine + sulfate
   note: natural substrates
   ids: KEGG R02564; MetaCyc CYCLAMATE-SULFOHYDROLASE-RXN; BRENDA BR22644
- L-fucose isomerase (EC 5.3.1.25) [Escherichia coli K-12 fucI]; D-arabinose isomerase (EC 5.3.1.3) [Escherichia coli K-12 fucI]; L-arabinose isomerase (EC 5.3.1.4) [Escherichia coli K-12 araA; Bacillus subtilis subsp. subtilis str. 168 araA]: L-fucopyranose = L-fuculose
   note: natural substrates
   ids: KEGG R03163; MetaCyc FUCISOM-RXN; SABIO-RK 2993; BRENDA BR232
- 3-carboxy-cis,cis-muconate cycloisomerase (EC 5.5.1.2); Carboxy-cis,cis-muconate cyclase (EC 5.5.1.5): cis,cis-butadiene-1,2,4-tricarboxylate = 2-carboxy-2,5-dihydro-5-oxofuran-2-acetate
   note: natural substrates
   ids: KEGG R03307,R03308; MetaCyc 5.5.1.2-RXN,CARBOXY-CISCIS-MUCONATE-CYCLASE-RXN; SABIO-RK 3123; BRENDA BR260,BR263
- 6-hydroxyhexanoate dehydrogenase (EC 1.1.1.258): 6-hydroxyhexanoate + NAD+ = 6-oxohexanoate + NADH + H+
   note: natural substrates
   ids: KEGG R05283; MetaCyc 6-HYDROXYHEXANOATE-OXIDATION-RXN; BRENDA BR26043
- homoserine dehydrogenase (EC 1.1.1.3) [Saccharomyces cerevisiae S288C HOM6; Escherichia coli K-12 thrA, metL; Arabidopsis thaliana AKHSDH1, AKHSDH2; Bacillus subtilis subsp. subtilis str. 168 hom]: L-homoserine + NADP+ = L-aspartate 4-semialdehyde + NADPH + H+
   note: NAD+ (see R01773); natural substrates
   ids: KEGG R01775; MetaCyc HOMOSERDEHYDROG-RXN; SABIO-RK 1868; BRENDA BR26051
- homoserine dehydrogenase (EC 1.1.1.3) [Saccharomyces cerevisiae S288C HOM6; Escherichia coli K-12 thrA, metL; Arabidopsis thaliana AKHSDH1, AKHSDH2; Bacillus subtilis subsp. subtilis str. 168 hom]: L-homoserine + NAD+ = L-aspartate 4-semialdehyde + NADH + H+
   note: NADP+ (see R01775); natural substrates
   ids: KEGG R01773; MetaCyc HOMOSERDEHYDROG-RXN_WOP; BRENDA BR26051_WOP
- homoserine kinase (EC 2.7.1.39) [Saccharomyces cerevisiae S288C THR1; Escherichia coli K-12 thrB; Arabidopsis thaliana HSK; Bacillus subtilis subsp. subtilis str. 168 thrB]: ATP + L-homoserine = ADP + O-phospho-L-homoserine
   note: natural substrates
   ids: KEGG R01771; MetaCyc HOMOSERKIN-RXN; SABIO-RK 1866; BRENDA BR47776
- cis-1,2-dihydro-1,2-dihydroxynaphthalene dehydrogenase (EC 1.3.1.29); cis-2,3-dihydrobiphenyl-2,3-diol dehydrogenase (EC 1.3.1.56): cis-3-phenylcyclohexa-3,5-diene-1,2-diol + NAD+ = biphenyl-2,3-diol + NADH + H+
   note: natural substrates
   ids: KEGG R05239; MetaCyc 1.3.1.56-RXN; BRENDA BR26059
- 2,3-dihydroxy-2,3-dihydro-p-cumate dehydrogenase (EC 1.3.1.58): cis-5,6-dihydroxy-4-isopropylcyclohexa-1,3-dienecarboxylate + NAD+ = 2,3-dihydroxy-p-cumate + NADH + H+
   note: natural substrates
   ids: KEGG R05240; MetaCyc RXN-665; BRENDA BR26060
- phosphonoacetaldehyde hydrolase (EC 3.11.1.1): phosphonoacetaldehyde + H2O = acetaldehyde + phosphate
   note: natural substrates
   ids: KEGG R00747; MetaCyc PHOSPHONOACETALDEHYDE-HYDROLASE-RXN; SABIO-RK 1106; BRENDA BR26094
-  (EC 1.2.1); aldehyde dehydrogenase (NAD+) (EC 1.2.1.3) [Homo sapiens ALDH1A1, ALDH1B1, ALDH3A2, ALDH3B2, ALDH7A1, ALDH9A1, ALDH2; Mus musculus Aldh1a1, Aldh1a7, Aldh1b1, Aldh3a2, Aldh3b2, Aldh3b3, Aldh7a1, Aldh9a1, Aldh2; Saccharomyces cerevisiae S288C ALD2, ALD3, HFD1; Arabidopsis thaliana ALDH22A1, ALDH2B4, ALDH2B7, ALDH2C4, ALDH3F1, ALDH3H1, ALDH3I1, ALDH7B4; Bacillus subtilis subsp. subtilis str. 168 ywdH, aldX, dhaS, aldY]: phosphonoacetaldehyde + NAD+ + H2O = phosphonoacetate + NADH + H+
   note: The reaction equation is based on |CITS: [21543322]| and analogous |FRAME: NAD|-dependent reactions under EC 1.2.1.-.; natural substrates
   ids: KEGG R04251; MetaCyc RXN-12513; BRENDA BS429362
- succinyl-diaminopimelate desuccinylase (EC 3.5.1.18) [Escherichia coli K-12 dapE]: N-succinyl-LL-2,6-diaminoheptanedioate + H2O = succinate + LL-2,6-diaminoheptanedioate
   note: natural substrates
   ids: KEGG R02734; MetaCyc SUCCDIAMINOPIMDESUCC-RXN; SABIO-RK 2621; BRENDA BR26098,BS414993
- 6-aminohexanoate-oligomer endohydrolase (EC 3.5.1.117); 6-aminohexanoate-cyclic-dimer hydrolase (EC 3.5.2.12): 1,8-diazacyclotetradecane-2,9-dione + H2O = N-(6-aminohexanoyl)-6-aminohexanoate
   note: natural substrates
   ids: KEGG R03448; MetaCyc 3.5.2.12-RXN; BRENDA BR26103
- methenyltetrahydromethanopterin cyclohydrolase (EC 3.5.4.27): 5,10-methenyl-5,6,7,8-tetrahydromethanopterin + H2O = 5-formyl-5,6,7,8-tetrahydromethanopterin
   note: natural substrates
   ids: KEGG R03464; MetaCyc 3.5.4.27-RXN; BRENDA BR26119
- atrazine chlorohydrolase (EC 3.8.1.8): atrazine + H2O = hydroxyatrazine + chloride
   note: AtzA; natural substrates
   ids: KEGG R05558; MetaCyc 3.8.1.8-RXN; BRENDA BR26144
-  (EC 1.14.15): 2 Atrazine + Oxygen <=> 2 Deisopropylatrazine + 2 Acetone
   note: AtrA,ThcB,ThcC,ThcD   Atrazine monooxygenase; natural substrates
   ids: KEGG R05564
-  (EC 1.14.15): 2 Atrazine + Oxygen <=> 2 Deethylatrazine + 2 Acetaldehyde
   note: AtrA,ThcB,ThcC,ThcD   Atrazine monooxygenase; natural substrates
   ids: KEGG R05565
- Muconate cycloisomerase (EC 5.5.1.1); Chloromuconate cycloisomerase (EC 5.5.1.7): (2R)-2-chloro-2,5-dihydro-5-oxofuran-2-acetate = 3-chloro-cis,cis-muconate
   note: natural substrates
   ids: KEGG R04259; MetaCyc RXN-9892; BRENDA BR265,BS399535
- diaminopimelate decarboxylase (EC 4.1.1.20) [Escherichia coli K-12 lysA; Arabidopsis thaliana LYSA1, LYSA2; Bacillus subtilis subsp. subtilis str. 168 lysA]: meso-2,6-Diaminoheptanedioate = L-lysine + CO2
   note: natural substrates
   ids: KEGG R00451; MetaCyc DIAMINOPIMDECARB-RXN; SABIO-RK 890; BRENDA BR281,BS390203,BS416933
- mandelate racemase (EC 5.1.2.2): (S)-mandelate = (R)-mandelate
   note: natural substrates
   ids: KEGG R03791; MetaCyc MANDELATE-RACEMASE-RXN; BRENDA BR29120
- mandelate 4-monooxygenase (EC 1.14.16.6): (S)-Mandelate + Tetrahydropteridine + Oxygen <=> (S)-4-Hydroxymandelate + 4a-Hydroxy-5,6,7,8-tetrahydropteridine
   note: natural substrates
   ids: KEGG R03794; BRENDA BR47608
- (S)-mandelate dehydrogenase (EC 1.1.99.31): (S)-mandelate + FMN = benzoylformic acid + FMNH2
   note: MdlB; natural substrates
   ids: KEGG R07664; SABIO-RK 6623; BRENDA BS438036
- cyclohexa-1,5-dienecarbonyl-CoA hydratase (EC 4.2.1.100): 6-hydroxycyclohex-1-ene-1-carbonyl-CoA = cyclohexa-1,5-diene-1-carbonyl-CoA + H2O
   note: natural substrates
   ids: KEGG R05597; MetaCyc 4.2.1.100-RXN; BRENDA BR29123
- 6-hydroxycyclohex-1-ene-1-carbonyl-CoA dehydrogenase (EC 1.1.1.368): 6-hydroxycyclohex-1-ene-1-carbonyl-CoA + NAD+ = 6-oxocyclohex-1-ene-1-carbonyl-CoA + NADH + H+
   note: natural substrates
   ids: KEGG R05581; MetaCyc HADTHAUERA-RXN; BRENDA BR50929
- biphenyl 2,3-dioxygenase (EC 1.14.12.18); carbazole 1,9a-dioxygenase (EC 1.14.12.22): biphenyl + NADH + H+ + O2 = (1S,2R)-3-phenylcyclohexa-3,5-diene-1,2-diol + NAD+
   note: natural substrates
   ids: KEGG R05263; MetaCyc 1.14.12.18-RXN; BRENDA BR29137
- biphenyl 2,3-dioxygenase (EC 1.14.12.18); carbazole 1,9a-dioxygenase (EC 1.14.12.22): biphenyl + NADPH + O2 = (1S,2R)-dihydroxy-3-phenylcyclohexa-3,5-diene + NADP+
   note: natural substrates
   ids: KEGG R05264; BRENDA BS186678
- ethylbenzene hydroxylase (EC 1.17.99.2): ethylbenzene + H2O + acceptor = (S)-1-phenylethanol + reduced acceptor
   note: natural substrates, generic
   ids: KEGG R05745; MetaCyc RXN-1301; BRENDA BR29162
-  (EC 1.14.12); toluene dioxygenase (EC 1.14.12.11): ethylbenzene + NADH + H+ + O2 = cis-2,3-dihydroxy-2,3-dihydroethylbenzene + NAD+
   note: ethylbenzene dioxygenase; natural substrates
   ids: KEGG R05440; BRENDA BS376770
- naphthalene 1,2-dioxygenase (EC 1.14.12.12): Ethylbenzene <=> Styrene + 2 H+
   note: desaturation reaction   Ref.:1. Appl Environ Microbiol 1996; 62(9): 3101-3106; natural substrates
   ids: KEGG R05424
- naphthalene 1,2-dioxygenase (EC 1.14.12.12): Ethylbenzene + Oxygen + NADH + H+ <=> (S)-1-Phenylethanol + NAD+ + H2O
   note: natural substrates
   ids: KEGG R05425
- alcohol dehydrogenase (EC 1.1.1.1) [Homo sapiens ADH1A, ADH1B, ADH1C, ADH6, ADH7, ADH5; Mus musculus Adh1, Adh7, Adh5; Saccharomyces cerevisiae S288C ADH1, ADH2, ADH3, ADH4, ADH5, SFA1; Escherichia coli K-12 yiaY, adhE, adhP, eutG, frmA; Arabidopsis thaliana ADH1, At1g22430, At1g22440, At1g32780, At1g64710, At4g22110, At5g24760, At5g42250, ADH2]; L-threonine 3-dehydrogenase (EC 1.1.1.103) [Mus musculus Tdh; Escherichia coli K-12 yiaY, tdh; Bacillus subtilis subsp. subtilis str. 168 tdh]; D-arabinitol 4-dehydrogenase (EC 1.1.1.11); L-iditol 2-dehydrogenase (EC 1.1.1.14) [Homo sapiens SORD; Mus musculus Sord; Bacillus subtilis subsp. subtilis str. 168 gutB]; mannitol-1-phosphate 5-dehydrogenase (EC 1.1.1.17) [Escherichia coli K-12 mtlD; Bacillus subtilis subsp. subtilis str. 168 mtlD]; carbonyl reductase (NADPH) (EC 1.1.1.184) [Homo sapiens CBR1, CBR3, DHRS4; Mus musculus Cbr1, Cbr2, Cbr3, Dhrs4]; long-chain-alcohol dehydrogenase (EC 1.1.1.192); alcohol dehydrogenase (NADP+) (EC 1.1.1.2) [Homo sapiens AKR1A1, AKR7A3; Mus musculus Akr1a1; Saccharomyces cerevisiae S288C ADH6, ADH7, YPR1; Escherichia coli K-12 ahr, dkgA, dkgB, gpr, yahK, yeaE, yqhD]; 1,3-propanediol dehydrogenase (EC 1.1.1.202); aldose reductase (EC 1.1.1.21) [Homo sapiens AKR1B1; Mus musculus Akr1b7, Akr1b8, Akr1b1; Saccharomyces cerevisiae S288C GRE3]; methanol dehydrogenase (EC 1.1.1.244); cyclohexanol dehydrogenase (EC 1.1.1.245); 3-methylbutanal reductase (EC 1.1.1.265) [Saccharomyces cerevisiae S288C GRE2]; S-(hydroxymethyl)glutathione dehydrogenase (EC 1.1.1.284) [Homo sapiens ADH5; Mus musculus Adh5; Saccharomyces cerevisiae S288C SFA1; Escherichia coli K-12 frmA; Arabidopsis thaliana ADH2]; S-(hydroxymethyl)mycothiol dehydrogenase (EC 1.1.1.306); (R,R)-butanediol dehydrogenase (EC 1.1.1.4) [Homo sapiens SORD; Saccharomyces cerevisiae S288C BDH1; Bacillus subtilis subsp. subtilis str. 168 bdhA]; D-xylose reductase (NADPH) (EC 1.1.1.431) [Saccharomyces cerevisiae S288C GRE3]; glycerol dehydrogenase (EC 1.1.1.6) [Escherichia coli K-12 gldA]; alcohol dehydrogenase [NAD(P)+] (EC 1.1.1.71) [Homo sapiens CBR1; Mus musculus Cbr1]; octanol dehydrogenase (EC 1.1.1.73); lactaldehyde reductase (EC 1.1.1.77) [Escherichia coli K-12 fucO]; methylglyoxal reductase (NADH) (EC 1.1.1.78) [Saccharomyces cerevisiae S288C ADH1]; isopropanol dehydrogenase (NADP+) (EC 1.1.1.80); (R)-specific secondary alcohol dehydrogenase (NADH) (EC 1.1.1.B4): a primary alcohol + NAD+ = an aldehyde + NADH + H+
   note: general reaction   NADP+ (ec 1.1.1.71, see R00625); NADP+ (ec 1.1.1.71, see R00746); natural substrates
   ids: KEGG R00623,R00754,R07326; MetaCyc ALCOHOL-DEHYDROG-GENERIC-RXN,ALCOHOL-DEHYDROG-RXN,ALCOHOL-DEHYDROGENASE-NADP+-RXN_WOP; SABIO-RK 597; BRENDA BR29164,BS139564,BS405084